Equation: 2 Fe(III)-[cytochrome b5] + NADH = 2 Fe(II)-[cytochrome b5] + NAD(+) + H(+)
Left side:
- 2 x Fe(III)-[cytochrome b5]: GENERIC:10439; reactive part Fe(3+) (CHEBI:29034)
- NADH [NADH(2−)]: CHEBI:57945; formula C21H27N7O14P2, charge -2; SMILES NC(=O)C1=CN([C@@H]2O[C@H](COP(=O)([O-])OP(=O)([O-])OC[C@H]3O[C@@H](n4cnc5c(N)ncnc54)[C@H](O)[C@@H]3O)[C@@H](O)[C@H]2O)C=CC1
Right side:
- 2 x Fe(II)-[cytochrome b5]: GENERIC:10438; reactive part Fe(2+) (CHEBI:29033)
- NAD(+) [NAD(1−)]: CHEBI:57540; formula C21H26N7O14P2, charge -1; SMILES NC(=O)c1ccc[n+]([C@@H]2O[C@H](COP(=O)([O-])OP(=O)([O-])OC[C@H]3O[C@@H](n4cnc5c(N)ncnc54)[C@H](O)[C@@H]3O)[C@@H](O)[C@H]2O)c1
- H(+) [hydron]: CHEBI:15378; formula H, charge 1; SMILES [H+]
Reaction SMILES (left to right): [Fe+3].[Fe+3].NC(=O)C1=CN([C@@H]2O[C@H](COP(=O)([O-])OP(=O)([O-])OC[C@H]3O[C@@H](N4C=NC5=C4N=CN=C5N)[C@H](O)[C@@H]3O)[C@@H](O)[C@H]2O)C=CC1>>[Fe+2].[Fe+2].NC(=O)C1=CC=C[N+]([C@@H]2O[C@H](COP(=O)([O-])OP(=O)([O-])OC[C@H]3O[C@@H](N4C=NC5=C4N=CN=C5N)[C@H](O)[C@@H]3O)[C@@H](O)[C@H]2O)=C1.[H+]
Status: approved, chemically balanced.

Enzymes curated in Swiss-Prot (89 proteins, 46 organisms):
- Arabidopsis thaliana (Mouse-ear cress): CBR2 (P83291); CBR1 (Q9ZNT1; physiological direction left-to-right; experimental; PMID:17227547, PMID:9880378)
- Bos taurus (Bovine): CYB5R3 (P07514; physiological direction left-to-right; experimental; PMID:1370824); CYB5R4 (Q32LH7); CYB5R1 (Q3MHW9; by similarity)
- Canis lupus familiaris (Dog) (Canis familiaris): CYB5R3 (Q0X0E5; physiological direction left-to-right; experimental; PMID:16814740)
- Homo sapiens (Human): CYB5R3 (P00387; physiological direction left-to-right; experimental; PMID:10807796, PMID:1400360, PMID:15953014, PMID:1898726, PMID:2019583, PMID:8119939, PMID:9639531); CYB5R2 (Q6BCY4; curator inference; PMID:15858218); CYB5RL (Q6IPT4; physiological direction left-to-right; by similarity); CYB5R4 (Q7L1T6; curator inference; PMID:10611283); CYB5R1 (Q9UHQ9; by similarity)
- Rattus norvegicus (Rat): Cyb5r3 (P20070; physiological direction left-to-right; experimental; PMID:11695905, PMID:8812833, PMID:8978818); Cyb5r1 (Q5EB81; by similarity); Cyb5r4 (Q68EJ0; experimental; PMID:11913972); Cyb5r2 (Q6AY12)
- Saccharomyces cerevisiae (strain ATCC 204508 / S288c) (Baker's yeast): MCR1 (P36060; curator inference; PMID:8001120); CBR1 (P38626; experimental; PMID:14930); PGA3 (Q12746; experimental; PMID:19239415)
- Sus scrofa (Pig): CYB5R3 (P83686; physiological direction left-to-right; experimental; PMID:10082957, PMID:11574067, PMID:12459552, PMID:3372498, PMID:3967486)
- Aspergillus clavatus (strain ATCC 1007 / CBS 513.65 / DSM 816 / NCTC 3887 / NRRL 1 / QM 1276 / 107): cbr1 (A1C7E9; by similarity); mcr1 (A1CRK9)
- Aspergillus fischeri (strain ATCC 1020 / DSM 3700 / CBS 544.65 / FGSC A1164 / JCM 1740 / NRRL 181 / WB 181) (Neosartorya fischeri): mcr1 (A1D4H0); cbr1 (A1DHW1; by similarity)
- Aspergillus fumigatus (strain ATCC MYA-4609 / CBS 101355 / FGSC A1100 / Af293) (Neosartorya fumigata): mcr1 (Q4WJW8); cbr1 (Q4X0B5; by similarity)
- Aspergillus nidulans (strain FGSC A4 / ATCC 38163 / CBS 112.46 / NRRL 194 / M139) (Emericella nidulans): cbr1 (Q5AZB4; by similarity); mcr1 (Q5BG98)
- Aspergillus niger (strain ATCC MYA-4892 / CBS 513.88 / FGSC A1513): mcr1 (A2Q898); cbr1 (A2QCV4; by similarity)
- Aspergillus oryzae (strain ATCC 42149 / RIB 40) (Yellow koji mold): cbr1 (Q2UFN3; by similarity); mcr1 (Q2UKB8)
- Aspergillus terreus (strain NIH 2624 / FGSC A1156): mcr1 (Q0CRD8); cbr1 (Q0CY37; by similarity)
- Botrytis cinerea (strain B05.10) (Noble rot fungus) (Botryotinia fuckeliana): mcr1 (A6SI59)
- Candida albicans (strain SC5314 / ATCC MYA-2876) (Yeast): MCR1 (Q59M70); CBR1 (Q59P03; by similarity)
- Candida glabrata (strain ATCC 2001 / BCRC 20586 / JCM 3761 / NBRC 0622 / NRRL Y-65 / CBS 138) (Yeast) (Nakaseomyces glabratus): CBR1 (Q6FLT3; by similarity); MCR1 (Q6FUX5)
- Chaetomium globosum (strain ATCC 6205 / CBS 148.51 / DSM 1962 / NBRC 6347 / NRRL 1970) (Soil fungus): MCR1 (Q2HG02)
- Coccidioides immitis (strain RS) (Valley fever fungus): CBR1 (Q1DWN4; by similarity); MCR1 (Q1DXN1)
- Cryptococcus deneoformans (strain B-3501A) (Cryptococcus neoformans var. neoformans serotype D): CBR1 (P0CP15; by similarity)
- Cryptococcus deneoformans (strain JEC21 / ATCC MYA-565) (Cryptococcus neoformans var. neoformans serotype D): CBR1 (P0CP14; by similarity)
- Danio rerio (Zebrafish) (Brachydanio rerio): cyb5r2 (Q0P487); cyb5r4 (Q502I6)
- Debaryomyces hansenii (strain ATCC 36239 / CBS 767 / BCRC 21394 / JCM 1990 / NBRC 0083 / IGC 2968) (Yeast) (Torulaspora hansenii): MCR1 (Q6BQ54); CBR1 (Q6BUX2; by similarity)
- Dictyostelium discoideum (Social amoeba): cyb5r1 (Q54NC1)
- Eremothecium gossypii (strain ATCC 10895 / CBS 109.51 / FGSC 9923 / NRRL Y-1056) (Yeast) (Ashbya gossypii): CBR1 (Q75AL4; by similarity); MCR1 (Q75C62)
- Gallus gallus (Chicken): CYB5R2 (Q5ZHX7)
- Histoplasma mississippiense (Darling's disease fungus): MCR1 (A6R1T7); CBR1 (A6R2K7; by similarity)
- Kluyveromyces lactis (strain ATCC 8585 / CBS 2359 / DSM 70799 / NBRC 1267 / NRRL Y-1140 / WM37) (Yeast) (Candida sphaerica): CBR1 (Q6CID0; by similarity); MCR1 (Q6CS27)
- Laccaria bicolor (strain S238N-H82 / ATCC MYA-4686) (Bicoloured deceiver) (Laccaria laccata var. bicolor): MCR1.1 (B0CQN7; by similarity)
- Lodderomyces elongisporus (strain ATCC 11503 / CBS 2605 / JCM 1781 / NBRC 1676 / NRRL YB-4239) (Yeast) (Saccharomyces elongisporus): MCR1 (A5E5C5); CBR1 (A5E7U2; by similarity)
- Macaca fascicularis (Crab-eating macaque) (Cynomolgus monkey): CYB5R3 (Q60HG4; physiological direction left-to-right; by similarity)
- Meyerozyma guilliermondii (strain ATCC 6260 / CBS 566 / DSM 6381 / JCM 1539 / NBRC 10279 / NRRL Y-324) (Yeast) (Candida guilliermondii): CBR1 (A5DQ25; by similarity); MCR1 (A5DQE4)
- Mortierella alpina (Oleaginous fungus) (Mortierella renispora): CBR1 (Q9UR35; by similarity)
- Mus musculus (Mouse): Cyb5rl (B1AS42; physiological direction left-to-right; by similarity); Cyb5r2 (Q3KNK3); Cyb5r4 (Q3TDX8); Cyb5r1 (Q9DB73; by similarity); Cyb5r3 (Q9DCN2; physiological direction left-to-right; by similarity)
- Mycosarcoma maydis (Corn smut fungus) (Ustilago maydis): MCR1 (Q4P7Y8); CBR1 (Q4PGW7; by similarity)
- Neurospora crassa (strain ATCC 24698 / 74-OR23-1A / CBS 708.71 / DSM 1257 / FGSC 987): cbr1 (Q7RXL1; by similarity); mcr-1 (Q7SFY2)
- Parastagonospora nodorum (strain SN15 / ATCC MYA-4574 / FGSC 10173) (Glume blotch fungus) (Phaeosphaeria nodorum): MCR1 (Q0U9W5); CBR1 (Q0UEY4; by similarity)
- Pyricularia oryzae (strain 70-15 / ATCC MYA-4617 / FGSC 8958) (Rice blast fungus) (Magnaporthe oryzae): MCR1 (A4QR21); CBR1 (A4R935; by similarity)
- Saccharomyces cerevisiae (strain YJM789) (Baker's yeast): CBR1 (A6ZVM6; by similarity); MCR1 (A6ZZH2)
- Scheffersomyces stipitis (strain ATCC 58785 / CBS 6054 / NBRC 10063 / NRRL Y-11545) (Yeast) (Pichia stipitis): CBR1 (A3GF86; by similarity); MCR1 (A3LT66)
- Schizosaccharomyces pombe (strain 972 / ATCC 24843) (Fission yeast): cbr1 (O74557; by similarity)
- Sclerotinia sclerotiorum (strain ATCC 18683 / 1980 / Ss-1) (White mold) (Whetzelinia sclerotiorum): mcr1 (A7EKT5)
- Vanderwaltozyma polyspora (strain ATCC 22028 / DSM 70294 / BCRC 21397 / CBS 2163 / NBRC 10782 / NRRL Y-8283 / UCD 57-17) (Kluyveromyces polysporus): MCR1A (A7THS1); MCR1B (A7TM72); CBR1 (A7TNL7; by similarity)
- Xenopus laevis (African clawed frog): cyb5r2 (Q5PQA4)
- Xenopus tropicalis (Western clawed frog) (Silurana tropicalis): cyb5r4 (Q28CZ9); cyb5r2 (Q5BJ68)
- Yarrowia lipolytica (strain CLIB 122 / E 150) (Yeast) (Candida lipolytica): MCR1 (Q6C9G8); CBR1 (Q6CA86; by similarity)

Literature: PMID:15709757, PMID:23113554, PMID:10611283, PMID:7096301, PMID:2019583, PMID:6326802

Enzyme classification: EC 1.6.2.2, cytochrome-b5 reductase
Gene Ontology function: GO:0090524 cytochrome-b5 reductase activity, acting on NADH
Cross-references: MetaCyc CYTOCHROME-B5-REDUCTASE-RXN; KEGG R00100
Rhea entry RHEA:46680.
